Pathway figure: Heterotypic RPE-choroidal endothelial cell contact increases choroidal endothelial cell transmigration via PI 3-kinase and Rac1
Paper: Heterotypic RPE-choroidal endothelial cell contact increases choroidal endothelial cell transmigration via PI 3-kinase and Rac1. Lynda J. Peterson, et al. Exp Eye Res. ;84(4):737-744. PMC2270476, F6

Caption: Putative signals which stimulate CECs to migrate include: chemotactic factors such as soluble VEGF secreted by RPE, contact between CECs and RPE, or contact with RPE extracellular matrix. Rac1 GTPase is activated via a PI 3-K-dependent mechanism in response to any or all of these stimuli, with the end result being transmigration of CECs across the RPE.
